# TRMT112
Organism: Homo sapiens

Complexes listed under this subunit:
HT_DM_Cluster140: ETFB, TRMT112, HEMK2 [Compleat; PMID 22036573]
THUMPD2-TRM112 methyltransferase complex: THUMPD2, TRMT112 [ComplexPortal, hu.MAP3; PMID 14755292, 34948388]
THUMPD3-TRM112 methyltransferase complex: THUMPD3, TRMT112 [ComplexPortal; PMID 14755292, 34669960, 34948388]
ALKBH8-TRM112 methyltransferase complex: ALKBH8, TRMT112 [ComplexPortal; PMID 14755292, 20308323, 20123966, 34948388]
BUD23-TRM112 methyltransferase complex: BUD23, TRMT112 [ComplexPortal, hu.MAP, hu.MAP2; PMID 26214185, 14755292, 25851604, 34948388]
METTL5-TRM112 methyltransferase complex: METTL5 x2, TRMT112 x2 [ComplexPortal, PDB; PMID 31328227, 14755292, 33357433; PDB:6H2U, PDB:6h2v, PDB:9ohl, PDB:6h2u, PDB:6H2V]
N6AMT1-TRM112 methyltransferase complex: TRMT112 x2, HEMK2 x2 [ComplexPortal, PDB; PMID 14755292, 31061526, 34948388; PDB:6K0X, PDB:6h1e, PDB:9fkv, PDB:6H1D, PDB:9fim, PDB:6KHS, PDB:9fl5, PDB:6ped]